Pathway figure: MEL-18 loss mediates estrogen receptor–A downregulation and hormone independence
Paper: MEL-18 loss mediates estrogen receptor–α downregulation and hormone independence. Jeong-Yeon Lee, et al. J Clin Invest. 2015 May 1;125(5):1801-1814. PMC4463188, F7
Text mining of the figure suggests these Homo sapiens genes: PRC1, SENP1, SP1, ESR1

Caption: (A) Schematic model of the regulation of SUMO-dependent ER-α transcription by MEL-18. The loss of MEL-18 enhances SUMO activation via direct binding between the SUMO E2 enzyme UBC9 and its substrate. Moreover, MEL-18 depletion inhibits the deSUMOylation activity of SENP1 by enhancing the BMI-1/RING1B E3 ubiquitin ligase complex–mediated ubiquitin-proteasomal degradation of SENP1. Via these two pathways, MEL-18 inhibits the SUMOylation of p53; alternatively, MEL-18 modulates SP1 SUMOylation via the SENP1-mediated deSUMOylation pathway. Increasing p53 and SP1 SUMOylation via MEL-18 silencing inhibits their recruitment to the ER-α promoter and downregulates ER-α expression. (B) Proposed model for the regulation of the balance between hormone dependence and independence by the polycomb protein MEL-18 in human breast cancer. In luminal breast cancer, MEL-18 contributes to the maintenance of the expression of the hormone receptors ER-α and PR but not HER2 by inhibiting the SUMOylation of ER-α transcription factors and by enhancing ER-α–dependent transcriptional activity, respectively. However, when MEL-18 expression is lost during breast cancer progression, the tumor develops hormone independence and resistance to antihormonal therapy, phenotypes of hormone receptor–negative breast cancers, including TNBC, which is characterized by the loss of ER-α and PR expression and the lack of HER2 amplification. Therefore, MEL-18 acts as a modulator of hormone receptor expression and a critical determinant of hormone dependence and independence in human breast cancer. SU, SUMOylation; TFs, transcription factors.
